Defective GALE causes EDG

Organism: Homo sapiens
Source: Reactome R-HSA-5609977

Parent pathway: Diseases associated with glycosylation precursor biosynthesis

Cytosolic UDP-galactose 4'-epimerase (GALE) catalyses the reversible interconversion of UDP-D-galactose (UDP-Gal) and UDP-glucose (UDP-Glc), the third reacton in the Leloir pathway of galactose metabolism. GALE can also catalyse the epimerisation of UDP-N-acetylglucosamine to UDP-N-acetylgalactosamine. The active form of the enzyme is a homodimer with one molecule of bound NAD per monomer (GALE:NAD+ dimer). Defects in GALE can cause Epimerase-deficiency galactosemia (EDG; MIM:230350), or type III galactosemia (diseases of galactose metabolism) whose clinical features include early-onset cataracts, liver damage, deafness and mental retardation. Historically, it was considered that there were two forms of GALE deficidency; a benign ("peripheral") form where there is no GALE activity in red blood cells and characterised by mild symptoms (Gitzelmann 1972) and a rarer "generalised" form with no detectable GALE activity in all tissues resulting in more severe symptoms (Holton et al. 1981). The disease is now considered to be a continuum (Openo et al. 2006).
References, PMID: 16385452, 7305435, 4644860

Steps:

Reaction 1: Defective GALE does not epimerise UDP-Gal to UDP-Glc
Cytosolic UDP galactose 4 epimerase (GALE) catalyses the interconversion of UDP-D-galactose (UDP-Gal) and UDP-D-glucose (UDP-Glc), the third reacton in the Leloir pathway of galactose metabolism. GALE can also catalyse the epimerisation of UDP-N-acetylglucosamine to UDP-N-acetylgalactosamine. The active form of the enzyme is a homodimer with one molecule of bound NAD+ per monomer (GALE:NAD+ dimer). Defects in GALE can cause Epimerase deficiency galactosemia (EDG; MIM:230350), or type III galactosemia (diseases of galactose metabolism) whose clinical features include early onset cataracts, liver damage, deafness and mental retardation. The disease is now considered to be a continuum from mild to severe phenotypes (Openo et al. 2006). A mutation causing the severe form of EDG is V94M (Wohlers et al. 1999). Protein misfolding is the underlying cause of the disease and this leads to loss of enzymatic activity and, in some cases, reduced affinity for the NAD+ cofactor (McCorvie et al. 2012).
Failed reaction: it does not take place, and no products form. Normal inputs: UDP-Gal
Compartment: cytosol
Defective catalyst: GALE V94M:GALE V94M:NAD+:NAD+, lacking its normal UDP-glucose 4-epimerase activity (EC 5.1.3.2)
Where:
  UDP-Gal = UDP-alpha-D-galactose(2-)
  GALE V94M:GALE V94M:NAD+:NAD+ = complex of 2 GALE V94M, 2 NAD
References, PMID: 16385452, 9973283, 22613355

Participating genes (1): GALE